A KEGG ortholog group

[Reactions catalysed]
7(1)-Hydroxychlorophyllide a + NAD+ <=> Chlorophyllide b + NADH + H+ (R08914)
7(1)-Hydroxychlorophyllide a + NADP+ <=> Chlorophyllide b + NADPH + H+ (R08915)
7(1)-Hydroxychlorophyll a + NAD+ <=> Chlorophyll b + NADH + H+ (R09069)
7(1)-Hydroxychlorophyll a + NADP+ <=> Chlorophyll b + NADPH + H+ (R09070)

[Pathways]
Porphyrin metabolism (map00860)
Metabolic pathways (map01100)
Biosynthesis of secondary metabolites (map01110)

[Functional classification]
Enzymes > 1. Oxidoreductases > 1.1  Acting on the CH-OH group of donors > 1.1.1  With NAD+ or NADP+ as acceptor > 1.1.1.294  this ortholog

Name of this ortholog: chlorophyll(ide) b reductase
KEGG ortholog K13606
Symbol: NOL, NYC1
EC: 1.1.1.294

[Genes in model organisms]
Arabidopsis thaliana (thale cress): NYC1, NOL
Oryza sativa japonica (Japanese rice): NYC1, NOL

[Cross-references]
GO: 0034256

[References]
Horie Y et al. Participation of chlorophyll b reductase in the initial step of the degradation of light-harvesting chlorophyll a/b-protein complexes in Arabidopsis. J Biol Chem 284:17449-56 (2009) doi:10.1074/jbc.M109.008912
